Automatic matches of the figure's words to Homo sapiens gene names (unchecked): SELENON, SELENOM, DIO2, STT3A, SELENOS, SELENOT, VCP, SELENOK, SELENOF, RDH11

Caption: Schematic summary of the different functions performed by the seven ER-resident selenoproteins.Pathologies and cellular dysfunctions associated with each of them are indicated. SELENON is activated by low ER calcium level. This leads to its interaction with SERCA pump and its activation. Its loss of function leads to hypersensibility to ERO1, defect in Ca2+ reuptake, and to a disease called SEPN1-related myopathy associated with insulin resistance. SELENOM reduces ROS level in cell culture and is able to interact with Gal1, a lectin with higher affinity for galactose, preventing neurodegeneration and promoting neuroprotection in the brain. Deletion of SELENOM leads to obesity without cognitive impairment. SELENOT deletion from neuronal precursor leads to brain growth retardation associated to high ROS levels, and increased vulnerability to neurodegeneration. It interacts with the OST complex and modulates N-glycosylation. Its inhibition leads to secretion defects and ER stress in endocrine cells. Dio2 catalyzes the deiodination of T4 (3,5,3′,5′-tetraiodothyronine) into T3 (3,5,3′-triiodothyronine). DIO2 in the brain may be a determinant of well-being and neurocognitive function. The Thr92Ala mutation, a well-studied polymorphism present in 12–36% of the population, leads to ER stress and hypothyroidism. This mutation is presumably responsible of a decrease of DIO2 through ubiquitination by E3 ubiquitin ligase and degradation by the proteasome. SELENOS inhibition increase Tau aggregation. It is involved in C99 degradation through its interaction with ERAD complex involved in clearing of misfolded glycoproteins, and its expression correlates with NFTs from post-mortem human brain. SELENOS upregulation can also lead to insulin resistance. SELENOK interacts with SELENOS and ERAD, limiting ER stress. It also interacts with DHHC6, a protein responsible for IP3R palmitoylation, a necessary step for its stabilization. It is believed that this link with Ca2+ regulation supports microglial migration and Aβ deposit clearance in AD. SELENOF is a partner of UGGT, a folding sensor of the ER transferring a glucose residue to the A branch of oligomannoses from misfolded glycoproteins to make it join the quality control process. If the protein isn't correctly folded after a few cycles, it will join the ERAD pathway. SELENOF deletion in animal leads to an early age cataract. This could be due to an increase of misfolded protein or to the lack of interaction with RDH11, a protein involved in vitamin A metabolism.
Paper: Emerging roles of ER-resident selenoproteins in brain physiology and physiopathology. Cédric Jehan, et al. Redox Biol. 2022 Sep;55:102412. PMC9344019, F2
Pathway figure: Emerging roles of ER-resident selenoproteins in brain physiology and physiopathology
